Zfand2a (MGI:MGI:2140729)
Organism: Mus musculus
Type: Gene Ontology causal activity model

Annotated activities:
- Zfand2a acts causally upstream of or within cellular response to arsenic-containing substance [PMID 16973439]
- Zfand2a acts causally upstream of or within positive regulation of proteasomal ubiquitin-dependent protein catabolic process [PMID 16973439]
- Zfand2a has protein binding; input Psma1; occurs in fibroblast [PMID 16973439]
- Zfand2a has protein binding; input Psmd14; occurs in fibroblast [PMID 16973439]
- Zfand2a has protein binding; input Psmd1; occurs in fibroblast [PMID 16973439]
- Zfand2a has protein binding; input Psmd2; occurs in fibroblast [PMID 16973439]
Other statements:
- Zfand2a (part of proteasome complex (part of fibroblast)) [PMID 16973439]